EC 2.3.1.180: beta-ketoacyl-[acyl-carrier-protein] synthase III (BRENDA) (part 4 of 12)
Reaction: acetyl-CoA + a malonyl-[acyl-carrier protein] = an acetoacetyl-[acyl-carrier protein] + CoA + CO2

Inhibitors (-) (continued):
- (Z)-ethyl 3-(p-toluidino)-2-(4-(benzyloxy)phenyl)acrylate; Escherichia coli [Li 2011b]
- 1,1'-disulfanediyldinaphthalen-2-ol; Plasmodium falciparum [Lee 2009c]
- 1-(2,6-dichlorobenzyl)-5-[(3-methoxybenzyl)oxy]-1H-indole-2-carboxylic acid; Francisella tularensis subsp. holarctica [Wen 2009]
- 1-(2,6-dichlorobenzyl)-5-[[2-fluoro-6-(trifluoromethyl)benzyl]oxy]-1H-indole-2-carboxylic acid; Francisella tularensis subsp. holarctica [Wen 2009]
- 1-(2,6-dichlorobenzyl)-5-[[4-(trifluoromethyl)benzyl]oxy]-1H-indole-2-carboxylic acid (an indole derivative, inhibits FabH by 98% at 0.0375 mM); Francisella tularensis subsp. holarctica [Wen 2009]
- 1-(2-bromobenzyl)-5-[(3-methoxybenzyl)oxy]-1H-indole-2-carboxylic acid; Francisella tularensis subsp. holarctica [Wen 2009]
- 1-(2-chlorophenyl)-1-(3,5-dibromo-2-hydroxybenzyl)-3-phenylurea; Escherichia coli [Li 2011a]
- 1-(2-methyl-5-nitro-1H-imidazol-1-yl)propan-2-yl (2E)-3-(biphenyl-4-yl)prop-2-enoate; Escherichia coli [Wang 2013]
- 1-(3,5-dibromo-2-hydroxybenzyl)-1-(4-fluorophenyl)-3-phenylurea; Escherichia coli [Li 2011a]
- 1-(4-[(E)-[3-(benzyloxy)benzylidene]amino]phenyl)-3-phenylthiourea (molecular docking indicates that the compound has one hydrogen bonding interaction with Thr 81 of Escherichia coli FabH); Escherichia coli [Wang 2013]
- 1-(4-carboxybenzyl)-5-[[2-fluoro-6-(trifluoromethyl)benzyl]oxy]-1H-indole-2-carboxylic acid (an indole derivative, inhibits FabH by 80% at 0.040 mM); Francisella tularensis subsp. holarctica [Wen 2009]
- 1-(4-carboxybutyl)-5-[(2,6-dichlorobenzyl)oxy]-1H-indole-2-carboxylic acid; Escherichia coli, Haemophilus influenzae [Castillo 2008]
- 1-(4-chlorophenyl)-1-(3,5-dibromo-2-hydroxybenzyl)-3-phenylurea; Escherichia coli [Li 2011a]
- 1-(5-bromo-2-hydroxybenzyl)-1-(2-bromophenyl)-3-phenylurea; Escherichia coli [Li 2011a]
- 1-(5-bromo-2-hydroxybenzyl)-1-(2-chlorophenyl)-3-phenylurea; Escherichia coli [Li 2011a]
- 1-(5-bromo-2-hydroxybenzyl)-1-(2-fluorophenyl)-3-phenylurea; Escherichia coli [Li 2011a]
- 1-(5-bromo-2-hydroxybenzyl)-1-(4-bromophenyl)-3-phenylurea; Escherichia coli [Li 2011a]
- 1-(5-bromo-2-hydroxybenzyl)-1-(4-chlorophenyl)-3-phenylurea; Escherichia coli [Li 2011a, Wang 2013]
- 1-(5-bromo-2-hydroxybenzyl)-1-(4-fluorophenyl)-3-phenylurea; Escherichia coli [Li 2011a]
- 1-(5-carboxypentyl)-5-[(2,6-dichlorobenzyl)oxy]-1H-indole-2-carboxylic acid; Escherichia coli [Wang 2013]
- 1-(5-carboxypentyl)-5-[[2-fluoro-6-(trifluoromethyl)benzyl]oxy]-1H-indole-2-carboxylic acid; Francisella tularensis subsp. holarctica [Wen 2009]
- 1-[(6-chloro-1,3-benzodioxol-5-yl)methyl]-5-[(2,6-dichlorobenzyl)oxy]-1H-indole-2-carboxylic acid; Escherichia coli, Haemophilus influenzae [Castillo 2008]
- 1-[3,5-bis(4-methoxyphenyl)-4,5-dihydro-1H-pyrazol-1-yl]ethanone; Escherichia coli [Lv 2010]
- 1-[3-(4-methoxyphenyl)-5-(4-methylphenyl)-4,5-dihydro-1H-pyrazol-1-yl]ethanone; Escherichia coli [Lv 2010]
- 1-[3-(4-methoxyphenyl)-5-phenyl-4,5-dihydro-1H-pyrazol-1-yl]ethanone; Escherichia coli [Lv 2010]
- 1-[4-(trifluoromethyl)benzyl]-5-[[4-(trifluoromethyl)benzyl]oxy]-1H-indole-2-carboxylic acid; Francisella tularensis subsp. holarctica [Wen 2009]
- 1-[5-(2-chlorophenyl)-3-(4-methoxyphenyl)-4,5-dihydro-1H-pyrazol-1-yl]ethanone; Escherichia coli [Lv 2010]
- 1-[5-(4-bromophenyl)-3-(4-methoxyphenyl)-4,5-dihydro-1H-pyrazol-1-yl]ethanone; Escherichia coli [Lv 2010]
- 1-[5-(4-chlorophenyl)-3-(4-methoxyphenyl)-4,5-dihydro-1H-pyrazol-1-yl]ethanone; Escherichia coli [Lv 2010]
- 1-[5-(4-fluorophenyl)-3-(4-methoxyphenyl)-4,5-dihydro-1H-pyrazol-1-yl]ethanone; Escherichia coli [Lv 2010, Song 2014, Wang 2013]
- 1-cyclohexyl-N-(2'-hydroxy-1,1':3',1''-terphenyl-5'-yl)-5-oxopyrrolidine-3-carboxamide; Escherichia coli [Wang 2013]
- 1-phenylethyl (2Z)-3-[(4,5-dimethyl-2-oxido-1,3,2-dioxaphospholan-2-yl)oxy]but-2-enoate; Plasmodium falciparum [Lee 2009c]
- 10,10-dimethyl-7-(2-nitrophenyl)-10,11-dihydrochromeno[4,3-b]chromene-6,8(7H,9H)-dione; Mycobacterium tuberculosis [Patil 2016]
- 10,10-dimethyl-7-(3-chlorophenyl)-10,11-dihydrochromeno[4,3-b]chromene-6,8(7H,9H)-dione; Mycobacterium tuberculosis [Patil 2016]
- 10,10-dimethyl-7-(3-nitrophenyl)-10,11-dihydrochromeno[4,3-b]chromene-6,8(7H,9H)-dione; Mycobacterium tuberculosis [Patil 2016]
- 10,10-dimethyl-7-(4-chlorophenyl)-10,11-dihydrochromeno[4,3-b]chromene-6,8(7H,9H)-dione; Mycobacterium tuberculosis [Patil 2016]
- 10,10-dimethyl-7-(4-hydroxy-3-methoxyphenyl)-10,11-dihydrochromeno[4,3-b]chromene-6,8(7H,9H)-dione; Mycobacterium tuberculosis [Patil 2016]
- 10,10-dimethyl-7-(4-hydroxyphenyl)-10,11-dihydrochromeno[4,3-b]chromene-6,8(7H,9H)-dione; Mycobacterium tuberculosis [Patil 2016]
- 10,10-dimethyl-7-(4-nitrophenyl)-10,11-dihydrochromeno[4,3-b]chromene-6,8(7H,9H)-dione; Mycobacterium tuberculosis [Patil 2016]
- 10,10-dimethyl-7-(naphthalen-2-yl)-10,11-dihydrochromeno[4,3-b]chromene-6,8(7H,9H)-dione; Mycobacterium tuberculosis [Patil 2016]
- 10,10-dimethyl-7-(thiophen-2-yl)-10,11-dihydrochromeno[4,3-b]chromene-6,8(7H,9H)-dione; Mycobacterium tuberculosis [Patil 2016]
- 14-bromo-3-diethylsulfamoyl-5-methylbenzoic acid; Enterococcus faecalis [Nie 2005]
- 2,2'-(benzene-1,3-diyldisulfonyl)dibenzene-1,4-diol; Plasmodium falciparum [Lee 2009c]
- 2,2'-disulfanediylbis(4-chlorophenol); Plasmodium falciparum [Lee 2009c]
- 2,2'-disulfanediyldiphenol; Plasmodium falciparum [Lee 2009c]
- 2,2'-sulfanediylbis(4-chlorophenol); Plasmodium falciparum [Lee 2009c]
- 2,2'-trisulfane-1,3-diylbis(4-chlorophenol); Plasmodium falciparum [Lee 2009c]
- 2,4-dibromo-6-[(E)-(2-[4-(3,4-dichlorophenyl)-1,3-thiazol-2-yl]hydrazinylidene)methyl]phenol; Escherichia coli [Zhou 2017]
- 2,4-dibromo-6-[(E)-[(4-phenyl-1,3-thiazol-2-yl)hydrazono]methyl]phenol; Escherichia coli [BRENDA reference 702601]
- 2,4-dibromo-6-[(E)-[2-[4-(3,4-dichlorophenyl)-1,3-thiazol-2-yl]hydrazinylidene]methyl]phenol (the binding model demonstrated that the phenolic hydroxy group of 40 interacts with the amino hydrogen of Asn247 of Escherichia coli FabH by hydrogen bonds); Escherichia coli [Wang 2013]
- 2,4-dibromo-6-[(E)-[[4-(3,4-dichlorophenyl)-1,3-thiazol-2-yl]hydrazono]methyl]phenol; Escherichia coli [BRENDA reference 702601]
- 2,4-dibromo-6-[(E)-[[4-(4-chlorophenyl)-1,3-thiazol-2-yl]hydrazono]methyl]phenol; Escherichia coli [BRENDA reference 702601]
- 2,4-dichloro-6-[(E)-[(4-phenyl-1,3-thiazol-2-yl)hydrazono]methyl]phenol; Escherichia coli [BRENDA reference 702601]
- 2,4-dichloro-6-[(E)-[[4-(3,4-dichlorophenyl)-1,3-thiazol-2-yl]hydrazono]methyl]phenol; Escherichia coli [BRENDA reference 702601]
- 2,4-dichloro-6-[(E)-[[4-(4-chlorophenyl)-1,3-thiazol-2-yl]hydrazono]methyl]phenol; Escherichia coli [BRENDA reference 702601]
- 2,5-anhydro-3,4-dideoxy-3-[[(3-phenoxyphenyl)carbonyl]amino]-2-thiopentonic acid; Enterococcus faecalis, Escherichia coli, Neisseria meningitidis, Staphylococcus aureus, Streptococcus pneumoniae, Streptococcus pyogenes [Singh 2008]
- 2,5-dichloro-4-nitro-N-[4-(trifluoromethyl)phenyl]thiophene-3-sulfonamide; Plasmodium falciparum [Lee 2009c]
- 2,5-dichloro-N-[4-(trifluoromethyl)phenyl]thiophene-3-sulfonamide; Plasmodium falciparum [Lee 2009c]
- 2-((2-methyl-5-nitro-1H-imidazol-1-yl)methyl)-5-(2-methylbenzyl)-1,3,4-oxadiazole; Escherichia coli [Li 2012]
- 2-((2-methyl-5-nitro-1H-imidazol-1-yl)methyl)-5-(4-nitrophenyl)-1,3,4-oxadiazol; Escherichia coli [Li 2012]
- 2-((4-bromo-3-[(diethylamino)sulfonyl]benzoyl)amino)benzoic acid (benzoylamino-benzoic acid derivative inhibitor-enzyme interaction analysis, overview); Enterococcus faecalis [Mittal 2015]
- 2-(2-methoxyphenyl)-5-((2-methyl-5-nitro-1H-imidazol-1-yl)methyl)-1,3,4-oxadiazole; Escherichia coli [Li 2012]
- 2-(2-methoxyphenyl)-5-[(2-methyl-5-nitro-1H-imidazol-1-yl)methyl]-1,3,4-oxadiazole; Escherichia coli [Wang 2013]
- 2-(2-methyl-5-nitro-1H-imidazol-1-yl)-N'-[(E)-(3,4,5-trimethylphenyl)methylidene]acetohydrazide; Escherichia coli [Zhou 2017]
- 2-(3,4-diethoxyphenyl)-N-(4-phenyl-1,3-thiazol-2-yl)acetamide; Escherichia coli [Cheng 2013]
- 2-(3-bromobenzoylamino)benzoic acid methyl ester; Enterococcus faecalis [Nie 2005]
- 2-(3-bromophenyl)-5-((2-methyl-5-nitro-1H-imidazol-1-yl)methyl)-1,3,4-oxadiazole; Escherichia coli [Li 2012]
- 2-(3-bromophenyl)-N-(4-phenyl-1,3-thiazol-2-yl)acetamide; Escherichia coli [Cheng 2013]
- 2-(3-bromophenyl)-N-[4-(4-bromophenyl)-1,3-thiazol-2-yl]acetamide; Escherichia coli [Cheng 2013]
- 2-(3-chlorophenyl)-N-(4-phenyl-1,3-thiazol-2-yl)acetamide; Escherichia coli [Cheng 2013]
- 2-(3-diethylsulfamoyl-4-fluorobenzoylamino)benzoic acid (IC50 is 0.0084 mM); Enterococcus faecalis [Nie 2005]
- 2-(3-diethylsulfamoyl-4-methoxybenzoylamino)benzoic acid (IC50 is 0.0114 mM); Enterococcus faecalis [Nie 2005]
- 2-(3-diethylsulfamoyl-4-phenoxybenzoylamino)benzoic acid (IC50 is 0.0061 mM); Enterococcus faecalis [Nie 2005]
- 2-(3-diethylsulfamoyl-4-piperidin-1-ylbenzoylamino)benzoic acid (IC50 is 0.0022 mM); Enterococcus faecalis [Nie 2005]
- 2-(3-methoxyphenyl)-5-((2-methyl-5-nitro-1H-imidazol-1-yl)methyl)-1,3,4-oxadiazole; Escherichia coli [Li 2012]
- 2-(3-methoxyphenyl)-N-(4-phenyl-1,3-thiazol-2-yl)acetamide; Escherichia coli [Cheng 2013]
- 2-(3-phenoxy-4-piperazin-1-ylbenzoylamino)benzoic acid (IC50 is 0.185 mM); Enterococcus faecalis [Nie 2005]
- 2-(3-phenoxy-4-piperidin-1-ylbenzoylamino)benzoic acid (IC50 is 0.00029 mM); Enterococcus faecalis [Nie 2005]
- 2-(3-phenoxy-4-pyridin-3-ylbenzoylamino)benzoic acid (IC50 is 0.00011 mM); Enterococcus faecalis [Nie 2005]
- 2-(3-phenoxy-4-thiomorpholin-4-ylbenzoylamino)benzoic acid (IC50 is 0.0012 mM); Enterococcus faecalis [Nie 2005]
- 2-(3-phenoxybenzoylamino)benzoic acid (IC50 is 0.0027 mM); Enterococcus faecalis [Nie 2005]
- 2-(3-phenoxybenzoylamino)nicotinic acid (IC50 is above 1.0 mM); Enterococcus faecalis [Nie 2005]
- 2-(3-phenoxybenzoylamino)thiophene-3-carboxylic acid (IC50 is 0.043 mM); Enterococcus faecalis [Nie 2005]
- 2-(4-bromo-3-diethylsulfamoyl-5-methylbenzoylamino)-benzoic acid (IC50 is 0.16 mM); Enterococcus faecalis [Nie 2005]
- 2-(4-bromo-3-diethylsulfamoylbenzoylamino)-benzoic acid (IC50 is 0.0016 mM); Enterococcus faecalis [Nie 2005]
- 2-(4-bromo-3-phenoxybenzoylamino)-6-hydroxybenzoic acid (IC50 is 0.000062 mM); Enterococcus faecalis [Nie 2005]
- 2-(4-bromo-3-phenoxybenzoylamino)-6-methoxybenzoic acid; Enterococcus faecalis [Nie 2005]
- 2-(4-bromo-3-phenoxybenzoylamino)benzoic acid (IC50 is 0.0011 mM); Enterococcus faecalis [Nie 2005]
- 2-(4-bromo-3-phenoxybenzoylamino)benzoic acid methyl ester; Enterococcus faecalis [Nie 2005]
- 2-(4-bromophenyl)-5-((2-methyl-5-nitro-1H-imidazol-1-yl)methyl)-1,3,4-oxadiazole; Escherichia coli [Li 2012]
- 2-(4-bromophenyl)-N-(4-phenyl-1,3-thiazol-2-yl)acetamide; Escherichia coli [Cheng 2013]
- 2-(4-bromophenyl)-N-[4-(4-bromophenyl)-1,3-thiazol-2-yl]acetamide; Escherichia coli [Cheng 2013]
- 2-(4-chlorobenzene-1-sulfonyl)naphthalene-1,4-diol; Escherichia coli, Plasmodium falciparum [Alhamadsheh 2008]
- 2-(4-chlorophenyl)-5-((2-methyl-5-nitro-1H-imidazol-1-yl)methyl)-1,3,4-oxadiazole; Escherichia coli [Li 2012]
- 2-(4-chlorophenyl)-N-(4-phenyl-1,3-thiazol-2-yl)acetamide; Escherichia coli [Cheng 2013]
- 2-(4-cyclopentylmethoxy-3-diethylsulfamoylbenzoylamino)benzoic acid (IC50 is 0.0021 mM); Enterococcus faecalis [Nie 2005]
- 2-(4-fluoro-3-phenoxybenzoylamino)benzoic acid (IC50 is 0.0038 mM); Enterococcus faecalis [Nie 2005]
- 2-(4-fluoro-3-phenoxybenzoylamino)benzoic acid methyl ester; Enterococcus faecalis [Nie 2005]
- 2-(4-fluorophenyl)-5-((2-methyl-5-nitro-1H-imidazol-1-yl)methyl)-1,3,4-oxadiazole; Escherichia coli [Li 2012]
- 2-(4-fluorophenyl)-N-(4-phenyl-1,3-thiazol-2-yl)acetamide; Escherichia coli [Cheng 2013]
- 2-(4-methylbenzene-1-sulfonyl)anthracene-1,4-diol; Escherichia coli, Plasmodium falciparum [Alhamadsheh 2008]
- 2-(4-methylbenzene-1-sulfonyl)naphthalene-1,4-diol; Escherichia coli, Plasmodium falciparum [Alhamadsheh 2008]
- 2-(4-methylbenzene-1-sulfonyl)naphthalene-1,4-dione; Escherichia coli, Plasmodium falciparum [Alhamadsheh 2008]
- 2-(4-morpholin-4-yl-3-phenoxybenzoylamino)benzoic acid (IC50 is 0.0032 mM); Enterococcus faecalis [Nie 2005]
- 2-(4-propylbenzene-1-sulfonyl)naphthalene-1,4-diol; Escherichia coli, Plasmodium falciparum [Alhamadsheh 2008]
- 2-([3-[(diethylamino)sulfonyl]-4-fluorobenzoyl]amino)benzoic acid; Enterococcus faecalis [Ashek 2007]
- 2-([3-[(diethylamino)sulfonyl]-4-methoxybenzoyl]amino)benzoic acid; Enterococcus faecalis [Ashek 2007]
- 2-([4-bromo-3-[(diethylamino)sulfonyl]-5-methylbenzoyl]amino)benzoic acid; Enterococcus faecalis [Ashek 2007]
- 2-([4-bromo-3-[(diethylamino)sulfonyl]benzoyl]amino)benzoic acid; Enterococcus faecalis [Ashek 2007]
- 2-([[2-(diethylsulfamoyl)biphenyl-4-yl]carbonyl]amino)benzoic acid; Enterococcus faecalis [Ashek 2007]
- 2-([[2-(diethylsulfamoyl)biphenyl-4-yl]carbonyl]amino)cyclohexanecarboxylic acid; Enterococcus faecalis, Escherichia coli, Neisseria meningitidis, Staphylococcus aureus, Streptococcus pneumoniae, Streptococcus pyogenes [Singh 2008]
- 2-([[2-phenoxy-3'-(trifluoromethoxy)biphenyl-4-yl]carbonyl]amino)cyclohexanecarboxylic acid; Enterococcus faecalis, Escherichia coli, Neisseria meningitidis, Staphylococcus aureus, Streptococcus pneumoniae, Streptococcus pyogenes [Singh 2008]
- 2-([[2-phenoxy-4'-(trifluoromethyl)biphenyl-4-yl]carbonyl]amino)cyclohexanecarboxylic acid; Enterococcus faecalis, Escherichia coli, Neisseria meningitidis, Staphylococcus aureus, Streptococcus pneumoniae, Streptococcus pyogenes [Singh 2008]
- 2-([[3'-(1-methylethyl)-2-phenoxybiphenyl-4-yl]carbonyl]amino)cyclohexanecarboxylic acid; Enterococcus faecalis, Escherichia coli, Neisseria meningitidis, Staphylococcus aureus, Streptococcus pneumoniae, Streptococcus pyogenes [Singh 2008]
- 2-([[3-(4-fluorophenoxy)phenyl]carbonyl]amino)cyclohexanecarboxylic acid; Enterococcus faecalis, Escherichia coli, Neisseria meningitidis, Staphylococcus aureus, Streptococcus pneumoniae, Streptococcus pyogenes [Singh 2008]
- 2-([[3-(diethylsulfamoyl)-4-fluorophenyl]carbonyl]amino)cyclohexanecarboxylic acid; Enterococcus faecalis, Escherichia coli, Neisseria meningitidis, Staphylococcus aureus, Streptococcus pneumoniae, Streptococcus pyogenes [Singh 2008]
- 2-([[3-(diethylsulfamoyl)-4-methoxyphenyl]carbonyl]amino)cyclohexanecarboxylic acid; Enterococcus faecalis, Escherichia coli, Neisseria meningitidis, Staphylococcus aureus, Streptococcus pneumoniae, Streptococcus pyogenes [Singh 2008]
- 2-([[3-(diethylsulfamoyl)-4-phenoxyphenyl]carbonyl]amino)benzoic acid; Enterococcus faecalis [Ashek 2007]
- 2-([[3-(diethylsulfamoyl)-4-phenoxyphenyl]carbonyl]amino)cyclohexanecarboxylic acid; Enterococcus faecalis, Escherichia coli, Neisseria meningitidis, Staphylococcus aureus, Streptococcus pneumoniae, Streptococcus pyogenes [Singh 2008]
- 2-([[3-(diethylsulfamoyl)-4-piperidin-1-ylphenyl]carbonyl]amino)benzoic acid; Enterococcus faecalis [Ashek 2007]
- 2-([[3-(diethylsulfamoyl)-4-piperidin-1-ylphenyl]carbonyl]amino)cyclohexanecarboxylic acid; Enterococcus faecalis, Escherichia coli, Neisseria meningitidis, Staphylococcus aureus, Streptococcus pneumoniae, Streptococcus pyogenes [Singh 2008]
- 2-([[3-(pyridin-2-yloxy)phenyl]carbonyl]amino)cyclohexanecarboxylic acid; Enterococcus faecalis, Escherichia coli, Neisseria meningitidis, Staphylococcus aureus, Streptococcus pneumoniae, Streptococcus pyogenes [Singh 2008]
- 2-([[3-phenoxy-4-(1H-pyrazol-4-yl)phenyl]carbonyl]amino)cyclohexanecarboxylic acid; Enterococcus faecalis, Escherichia coli, Neisseria meningitidis, Staphylococcus aureus, Streptococcus pneumoniae, Streptococcus pyogenes [Singh 2008]
- 2-([[4'-(methylsulfonyl)-2-phenoxybiphenyl-4-yl]carbonyl]amino)cyclohexanecarboxylic acid; Enterococcus faecalis, Escherichia coli, Neisseria meningitidis, Staphylococcus aureus, Streptococcus pneumoniae, Streptococcus pyogenes [Singh 2008]
- 2-([[4-(3,5-dimethylpiperazin-1-yl)-3-phenoxyphenyl]carbonyl]amino)benzoic acid; Enterococcus faecalis [Ashek 2007]
- 2-([[4-(3,5-dimethylpiperidin-1-yl)-3-phenoxyphenyl]carbonyl]amino)benzoic acid; Enterococcus faecalis, Escherichia coli [Ashek 2007, Castillo 2008]
- 2-([[4-(3,5-dimethylpiperidin-1-yl)-3-phenoxyphenyl]carbonyl]amino)cyclohexanecarboxylic acid; Enterococcus faecalis, Escherichia coli, Neisseria meningitidis, Staphylococcus aureus, Streptococcus pneumoniae, Streptococcus pyogenes [Singh 2008]
- 2-([[4-(4-methylpiperazin-1-yl)-3-phenoxyphenyl]carbonyl]amino)benzoic acid; Enterococcus faecalis [Ashek 2007]
- 2-([[4-(cyclopentylmethoxy)-3-(diethylsulfamoyl)phenyl]carbonyl]amino)benzoic acid; Enterococcus faecalis [Ashek 2007]
- 2-([[4-(cyclopentylmethoxy)-3-(diethylsulfamoyl)phenyl]carbonyl]amino)cyclohexanecarboxylic acid; Enterococcus faecalis, Escherichia coli, Neisseria meningitidis, Staphylococcus aureus, Streptococcus pneumoniae, Streptococcus pyogenes [Singh 2008]
- 2-([[4-bromo-3-(diethylsulfamoyl)-5-methylphenyl]carbonyl]amino)cyclohexanecarboxylic acid; Enterococcus faecalis, Escherichia coli, Neisseria meningitidis, Staphylococcus aureus, Streptococcus pneumoniae, Streptococcus pyogenes [Singh 2008]
- 2-([[4-bromo-3-(diethylsulfamoyl)phenyl]carbonyl]amino)cyclohexanecarboxylic acid; Enterococcus faecalis, Escherichia coli, Neisseria meningitidis, Staphylococcus aureus, Streptococcus pneumoniae, Streptococcus pyogenes [Singh 2008]
- 2-(benzenesulfonyl)naphthalene-1,4-diol; Escherichia coli, Plasmodium falciparum [Alhamadsheh 2008]
- 2-(butylsulfonyl)ethyl 4-nitrobenzoate; Plasmodium falciparum [Lee 2009c]
- 2-(decane-1-sulfonyl)acetamide (FAS20013); Escherichia coli [Zhou 2017]
- 2-(methanesulfonyl)naphthalene-1,4-diol; Escherichia coli, Plasmodium falciparum [Alhamadsheh 2008]
- 2-(naphthalene-2-sulfonyl)naphthalene-1,4-diol; Escherichia coli, Plasmodium falciparum [Alhamadsheh 2008]
- 2-(tert-butylsulfonyl)-1-(2,4-dichlorophenyl)ethanone; Plasmodium falciparum [Lee 2009c]
- 2-[(2',4'-difluoro-2-phenoxybiphenyl-4-carbonyl)amino]benzoic acid (IC50 is 0.00016 mM); Enterococcus faecalis [Nie 2005]
- 2-[(2-diethylsulfamoyl-biphenyl-4-carbonyl)amino]benzoic acid (IC50 is 0.0016 mM); Enterococcus faecalis [Nie 2005]
- 2-[(2-phenoxy-3'-trifluoromethoxybiphenyl-4-carbonyl)amino]benzoic acid (IC50 is 0.00047 mM); Enterococcus faecalis [Nie 2005]
- 2-[(2-phenoxy-4'-trifluoromethylbiphenyl-4-carbonyl)amino]benzoic acid (IC50 is 0.000096 mM); Enterococcus faecalis [Nie 2005]
- 2-[(2-phenoxybiphenyl-4-carbonyl)amino]benzoic acid (IC50 is 0.000056 mM); Enterococcus faecalis [Nie 2005]
- 2-[(2E)-2-[(4-bromophenyl)methylidene]hydrazino]-4-(3,4-dichlorophenyl)-1,3-thiazole; Escherichia coli [BRENDA reference 702601]
- 2-[(2E)-2-[(4-bromophenyl)methylidene]hydrazino]-4-(4-chlorophenyl)-1,3-thiazole; Escherichia coli [BRENDA reference 702601]
- 2-[(2E)-2-[(4-bromophenyl)methylidene]hydrazino]-4-phenyl-1,3-thiazole; Escherichia coli [BRENDA reference 702601]
- 2-[(2E)-2-[(4-chlorophenyl)methylidene]hydrazino]-4-(3,4-dichlorophenyl)-1,3-thiazole; Escherichia coli [BRENDA reference 702601]
- 2-[(2E)-2-[(4-chlorophenyl)methylidene]hydrazino]-4-phenyl-1,3-thiazole; Escherichia coli [BRENDA reference 702601]
- 2-[(2E)-2-[(4-fluorophenyl)methylidene]hydrazino]-4-phenyl-1,3-thiazole; Escherichia coli [BRENDA reference 702601]
- 2-[(2E)-2-[(4-methoxyphenyl)methylidene]hydrazino]-4-phenyl-1,3-thiazole; Escherichia coli [BRENDA reference 702601]
- 2-[(2E)-2-[(4-methylphenyl)methylidene]hydrazino]-4-phenyl-1,3-thiazole; Escherichia coli [BRENDA reference 702601]
- 2-[(3',4'-difluoro-2-phenoxybiphenyl-4-carbonyl)amino]benzoic acid (IC50 is 0.00033 mM); Enterococcus faecalis [Nie 2005]
- 2-[(3'-chloro-4'-fluoro-2-phenoxybiphenyl-4-carbonyl)amino]benzoic acid (IC50 is 0.00057 mM); Enterococcus faecalis [Nie 2005]
- 2-[(3'-isopropyl-2-phenoxybiphenyl-4-carbonyl)amino]benzoic acid (IC50 is 0.00079 mM); Enterococcus faecalis [Nie 2005]
- 2-[(3-phenoxy-4-pyridin-3-ylbenzoyl)amino]benzoic acid; Enterococcus faecalis [Ashek 2007]
- 2-[(3-phenoxybenzoyl)amino]benzoic acid; Enterococcus faecalis [Ashek 2007]
- 2-[(3-phenoxybenzoyl)amino]thiophene-3-carboxylic acid; Enterococcus faecalis [Ashek 2007]
- 2-[(4'-chloro-3'-methyl-2-phenoxybiphenyl-4-carbonyl)amino]benzoic acid (IC50 is 0.00025 mM); Enterococcus faecalis [Nie 2005]
- 2-[(4'-ethoxy-2-phenoxybiphenyl-4-carbonyl)amino]benzoic acid (IC50 is 0.00022 mM); Enterococcus faecalis [Nie 2005]
- 2-[(4'-fluoro-3'-methyl-2-phenoxybiphenyl-4-carbonyl)amino]benzoic acid (IC50 is 0.00024 mM); Enterococcus faecalis [Nie 2005]
- 2-[(4'-hydroxy-2-phenoxybiphenyl-4-carbonyl)amino]benzoic acid (IC50 is 0.00041 mM); Enterococcus faecalis [Nie 2005]
- 2-[(4'-methanesulfonyl-2-phenoxybiphenyl-4-carbonyl)amino]benzoic acid (IC50 is 0.000028 mM); Enterococcus faecalis [Nie 2005]
- 2-[(4'-methyl-2-phenoxybiphenyl-4-carbonyl)amino]benzoic acid (IC50 is 0.00016 mM); Enterococcus faecalis [Nie 2005]
- 2-[(4-aminocyclohexyl)sulfonyl]naphthalene-1,4-diol; Plasmodium falciparum [Lee 2009c]
- 2-[(4-aminophenyl)sulfonyl]benzene-1,4-diol; Plasmodium falciparum [Lee 2009c]
- 2-[(4-bromo-3-phenoxybenzoyl)amino]-6-hydroxybenzoic acid; Enterococcus faecalis [Ashek 2007]
- 2-[(4-bromo-3-phenoxybenzoyl)amino]benzoic acid; Enterococcus faecalis [Ashek 2007]
- 2-[(4-fluoro-3-phenoxybenzoyl)amino]benzoic acid; Enterococcus faecalis [Ashek 2007]
- 2-[(4-methylphenyl)sulfonyl]benzene-1,4-diol; Plasmodium falciparum [Lee 2009c]
- 2-[(4-methylphenyl)sulfonyl]naphthalene-1,4-diol; Plasmodium falciparum [Lee 2009c]
- 2-[([4-[(3,5-dimethylpiperazin-1-yl)methyl]-3-phenoxyphenyl]carbonyl)amino]cyclohexanecarboxylic acid; Enterococcus faecalis, Escherichia coli, Neisseria meningitidis, Staphylococcus aureus, Streptococcus pneumoniae, Streptococcus pyogenes [Singh 2008]
- 2-[([4-[(4-methylpiperazin-1-yl)methyl]-3-phenoxyphenyl]carbonyl)amino]cyclohexanecarboxylic acid; Enterococcus faecalis, Escherichia coli, Neisseria meningitidis, Staphylococcus aureus, Streptococcus pneumoniae, Streptococcus pyogenes [Singh 2008]
- 2-[3-(3,4-dichlorophenyl)-5-(furan-2-yl)-4,5-dihydro-1H-pyrazol-1-yl]-4-phenyl-1,3-thiazole; Escherichia coli [Wang 2013]
- 2-[3-(3-carboxyphenoxy)benzoylamino]benzoic acid (IC50 is 0.0037 mM); Enterococcus faecalis [Nie 2005]
- 2-[3-(4-bromophenyl)-5-(furan-2-yl)-4,5-dihydro-1H-pyrazol-1-yl]-4-(4-methoxyphenyl)-1,3-thiazole; Escherichia coli [Yang 2012]
- 2-[3-(4-bromophenyl)-5-(furan-2-yl)-4,5-dihydro-1H-pyrazol-1-yl]-4-phenyl-1,3-thiazole; Escherichia coli [Yang 2012]
- 2-[3-(4-bromophenyl)-5-(thiophen-2-yl)-4,5-dihydro-1H-pyrazol-1-yl]-1,3-thiazol-4(5H)-one; Escherichia coli [Yang 2012]
- 2-[3-(4-bromophenyl)-5-(thiophen-2-yl)-4,5-dihydro-1H-pyrazol-1-yl]-4-phenyl-1,3-thiazole; Escherichia coli [Yang 2012]
- 2-[3-(4-carboxyphenoxy)benzoylamino]benzoic acid (IC50 is 0.0044 mM); Enterococcus faecalis [Nie 2005]
- 2-[3-(4-fluorophenoxy)benzoylamino]benzoic acid (IC50 is 0.005 mM); Enterococcus faecalis [Nie 2005]
- 2-[3-(4-fluorophenyl)-5-(furan-2-yl)-4,5-dihydro-1H-pyrazol-1-yl]-1,3-thiazol-4(5H)-one; Escherichia coli [Yang 2012]
- 2-[3-(4-fluorophenyl)-5-(furan-2-yl)-4,5-dihydro-1H-pyrazol-1-yl]-4-phenyl-1,3-thiazole; Escherichia coli [Yang 2012]
- 2-[3-(4-methoxyphenyl)-5-(thiophen-2-yl)-4,5-dihydro-1H-pyrazol-1-yl]-1,3-thiazol-4(5H)-one; Escherichia coli [Yang 2012]
- 2-[3-(4-methoxyphenyl)-5-(thiophen-2-yl)-4,5-dihydro-1H-pyrazol-1-yl]-4-phenyl-1,3-thiazole; Escherichia coli [Yang 2012]
- 2-[3-(4-methylphenyl)-5-(thiophen-2-yl)-4,5-dihydro-1H-pyrazol-1-yl]-1,3-thiazol-4(5H)-one; Escherichia coli [Yang 2012]
- 2-[3-(4-methylphenyl)-5-(thiophen-2-yl)-4,5-dihydro-1H-pyrazol-1-yl]-4-phenyl-1,3-thiazole; Escherichia coli [Yang 2012]
- 2-[3-(pyridin-4-yloxy)benzoylamino]benzoic acid (IC50 is 0.010 mM); Enterococcus faecalis [Nie 2005]
- 2-[3-phenoxy-4-(1H-pyrazol-4-yl)benzoylamino]benzoic acid (IC50 is 0.022 mM); Enterococcus faecalis [Nie 2005]
- 2-[4-(2,4-dinitrophenyl)-1H-pyrazol-1-yl]-4-(trifluoromethyl)pyrimidine; Escherichia coli [Wang 2013]
- 2-[4-(3,5-dimethylpiperazin-1-yl)-3-phenoxybenzoylamino]benzoic acid (IC50 is 0.038 mM); Enterococcus faecalis [Nie 2005]
- 2-[4-(3,5-dimethylpiperidin-1-yl)-3-phenoxybenzoylamino]benzoic acid (IC50 is 0.00027 mM); Enterococcus faecalis [Nie 2005]
- 2-[4-(4-methylpiperazin-1-yl)-3-phenoxybenzoylamino]benzoic acid (IC50 is 0.025 mM); Enterococcus faecalis [Nie 2005]
- 2-[4-[3-bromo-4-(hydroxymethyl)phenyl]piperazin-1-yl]-1-(5-nitrofuran-2-yl)ethanone; Plasmodium falciparum [Lee 2009c]
- 2-[5-(furan-2-yl)-3-(4-methylphenyl)-4,5-dihydro-1H-pyrazol-1-yl]-1,3-thiazol-4(5H)-one; Escherichia coli [Yang 2012]
- 2-[5-(furan-2-yl)-3-(4-methylphenyl)-4,5-dihydro-1H-pyrazol-1-yl]-4-(4-methoxyphenyl)-1,3-thiazole; Escherichia coli [Yang 2012]
- 2-[5-(furan-2-yl)-3-(4-methylphenyl)-4,5-dihydro-1H-pyrazol-1-yl]-4-phenyl-1,3-thiazole; Escherichia coli [Yang 2012]
- 2-[5-(furan-2-yl)-3-phenyl-4,5-dihydro-1H-pyrazol-1-yl]-1,3-thiazol-4(5H)-one; Escherichia coli [Song 2014]
- 2-[[(2',4'-difluoro-2-phenoxybiphenyl-4-yl)carbonyl]amino]benzoic acid; Enterococcus faecalis [Ashek 2007]
- 2-[[(2',4'-difluoro-2-phenoxybiphenyl-4-yl)carbonyl]amino]cyclohexanecarboxylic acid; Enterococcus faecalis, Escherichia coli, Neisseria meningitidis, Staphylococcus aureus, Streptococcus pneumoniae, Streptococcus pyogenes [Singh 2008]
- 2-[[(2-hydroxy-6-phenoxybiphenyl-4-yl)carbonyl]amino]cyclohexanecarboxylic acid; Enterococcus faecalis, Escherichia coli, Neisseria meningitidis, Staphylococcus aureus, Streptococcus pneumoniae, Streptococcus pyogenes [Singh 2008]
- 2-[[(2-phenoxybiphenyl-4-yl)carbonyl]amino]benzoic acid; Enterococcus faecalis [Ashek 2007]
- 2-[[(2-phenoxybiphenyl-4-yl)carbonyl]amino]cyclohexanecarboxylic acid; Enterococcus faecalis, Escherichia coli, Neisseria meningitidis, Staphylococcus aureus, Streptococcus pneumoniae, Streptococcus pyogenes [Singh 2008]
- 2-[[(3',4'-difluoro-2-phenoxybiphenyl-4-yl)carbonyl]amino]benzoic acid; Enterococcus faecalis [Ashek 2007]
- 2-[[(3',4'-difluoro-2-phenoxybiphenyl-4-yl)carbonyl]amino]cyclohexanecarboxylic acid; Enterococcus faecalis, Escherichia coli, Neisseria meningitidis, Staphylococcus aureus, Streptococcus pneumoniae, Streptococcus pyogenes [Singh 2008]
- 2-[[(3'-chloro-4'-fluoro-2-phenoxybiphenyl-4-yl)carbonyl]amino]benzoic acid; Enterococcus faecalis [Ashek 2007]
- 2-[[(3'-chloro-4'-fluoro-2-phenoxybiphenyl-4-yl)carbonyl]amino]cyclohexanecarboxylic acid; Enterococcus faecalis, Escherichia coli, Neisseria meningitidis, Staphylococcus aureus, Streptococcus pneumoniae, Streptococcus pyogenes [Singh 2008]
- 2-[[(3-phenoxy-4-piperazin-1-ylphenyl)carbonyl]amino]cyclohexanecarboxylic acid; Enterococcus faecalis, Escherichia coli, Neisseria meningitidis, Staphylococcus aureus, Streptococcus pneumoniae, Streptococcus pyogenes [Singh 2008]
- 2-[[(3-phenoxy-4-piperidin-1-ylphenyl)carbonyl]amino]benzoic acid; Enterococcus faecalis, Escherichia coli [Ashek 2007, Castillo 2008]
- 2-[[(3-phenoxy-4-piperidin-1-ylphenyl)carbonyl]amino]cyclohexanecarboxylic acid; Enterococcus faecalis, Escherichia coli, Neisseria meningitidis, Staphylococcus aureus, Streptococcus pneumoniae, Streptococcus pyogenes [Singh 2008]
- 2-[[(3-phenoxy-4-pyridin-3-ylphenyl)carbonyl]amino]cyclohexanecarboxylic acid; Enterococcus faecalis, Escherichia coli, Neisseria meningitidis, Staphylococcus aureus, Streptococcus pneumoniae, Streptococcus pyogenes [Singh 2008]
- 2-[[(3-phenoxy-4-thiomorpholin-4-ylphenyl)carbonyl]amino]benzoic acid; Enterococcus faecalis, Escherichia coli [Ashek 2007, Castillo 2008]
- 2-[[(3-phenoxy-4-thiomorpholin-4-ylphenyl)carbonyl]amino]cyclohexanecarboxylic acid; Enterococcus faecalis, Escherichia coli, Neisseria meningitidis, Staphylococcus aureus, Streptococcus pneumoniae, Streptococcus pyogenes [Singh 2008]
- 2-[[(3-phenoxyphenyl)carbonyl]amino]cyclohexanecarboxylic acid; Enterococcus faecalis, Escherichia coli, Neisseria meningitidis, Staphylococcus aureus, Streptococcus pneumoniae, Streptococcus pyogenes [Singh 2008]
- 2-[[(3-phenoxyphenyl)carbonyl]amino]piperidine-3-carboxylic acid; Enterococcus faecalis, Escherichia coli, Neisseria meningitidis, Staphylococcus aureus, Streptococcus pneumoniae, Streptococcus pyogenes [Singh 2008]
- 2-[[(3-phenoxyphenyl)carbonyl]amino]tetrahydrothiophene-3-carboxylic acid; Enterococcus faecalis, Escherichia coli, Neisseria meningitidis, Staphylococcus aureus, Streptococcus pneumoniae, Streptococcus pyogenes [Singh 2008]
- 2-[[(4'-chloro-3'-methyl-2-phenoxybiphenyl-4-yl)carbonyl]amino]benzoic acid; Enterococcus faecalis [Ashek 2007]
- 2-[[(4'-chloro-3'-methyl-2-phenoxybiphenyl-4-yl)carbonyl]amino]cyclohexanecarboxylic acid; Enterococcus faecalis, Escherichia coli, Neisseria meningitidis, Staphylococcus aureus, Streptococcus pneumoniae, Streptococcus pyogenes [Singh 2008]
- 2-[[(4'-ethoxy-2-phenoxybiphenyl-4-yl)carbonyl]amino]cyclohexanecarboxylic acid; Enterococcus faecalis, Escherichia coli, Neisseria meningitidis, Staphylococcus aureus, Streptococcus pneumoniae, Streptococcus pyogenes [Singh 2008]
- 2-[[(4'-fluoro-3'-methyl-2-phenoxybiphenyl-4-yl)carbonyl]amino]-6-hydroxybenzoic acid; Enterococcus faecium, Escherichia coli, Neisseria meningitidis, Staphylococcus aureus, Streptococcus pneumoniae, Streptococcus pyogenes [Castillo 2008]
- 2-[[(4'-fluoro-3'-methyl-2-phenoxybiphenyl-4-yl)carbonyl]amino]benzoic acid; Enterococcus faecalis [Ashek 2007]
- 2-[[(4'-fluoro-3'-methyl-2-phenoxybiphenyl-4-yl)carbonyl]amino]cyclohexanecarboxylic acid; Enterococcus faecalis, Escherichia coli, Neisseria meningitidis, Staphylococcus aureus, Streptococcus pneumoniae, Streptococcus pyogenes [Singh 2008]
- 2-[[(4'-hydroxy-2-phenoxybiphenyl-4-yl)carbonyl]amino]cyclohexanecarboxylic acid; Enterococcus faecalis, Escherichia coli, Neisseria meningitidis, Staphylococcus aureus, Streptococcus pneumoniae, Streptococcus pyogenes [Singh 2008]
- 2-[[(4'-methyl-2-phenoxybiphenyl-4-yl)carbonyl]amino]cyclohexanecarboxylic acid; Enterococcus faecalis, Escherichia coli, Neisseria meningitidis, Staphylococcus aureus, Streptococcus pneumoniae, Streptococcus pyogenes [Singh 2008]
- 2-[[(4-bromo-3-hydroxy-5-phenoxyphenyl)carbonyl]amino]cyclohexanecarboxylic acid; Enterococcus faecalis, Escherichia coli, Neisseria meningitidis, Staphylococcus aureus, Streptococcus pneumoniae, Streptococcus pyogenes [Singh 2008]
- 2-[[(4-bromo-3-phenoxyphenyl)carbonyl]amino]cyclohexanecarboxylic acid; Enterococcus faecalis, Escherichia coli, Neisseria meningitidis, Staphylococcus aureus, Streptococcus pneumoniae, Streptococcus pyogenes [Singh 2008]
- 2-[[(4-fluoro-3-phenoxyphenyl)carbonyl]amino]cyclohexanecarboxylic acid; Enterococcus faecalis, Escherichia coli, Neisseria meningitidis, Staphylococcus aureus, Streptococcus pneumoniae, Streptococcus pyogenes [Singh 2008]
- 2-[[(4-hydroxy-3-phenoxyphenyl)carbonyl]amino]cyclohexanecarboxylic acid; Enterococcus faecalis, Escherichia coli, Neisseria meningitidis, Staphylococcus aureus, Streptococcus pneumoniae, Streptococcus pyogenes [Singh 2008]
- 2-[[(4-morpholin-4-yl-3-phenoxyphenyl)carbonyl]amino]benzoic acid; Enterococcus faecalis [Ashek 2007]
- 2-[[(4-morpholin-4-yl-3-phenoxyphenyl)carbonyl]amino]cyclohexanecarboxylic acid; Enterococcus faecalis, Escherichia coli, Neisseria meningitidis, Staphylococcus aureus, Streptococcus pneumoniae, Streptococcus pyogenes [Singh 2008]
- 2-[[3-(3-carboxyphenoxy)benzoyl]amino]benzoic acid; Enterococcus faecalis [Ashek 2007]
- 2-[[3-(4-carboxyphenoxy)benzoyl]amino]benzoic acid; Enterococcus faecalis [Ashek 2007]
- 2-[[3-(4-fluorophenoxy)benzoyl]amino]benzoic acid; Enterococcus faecalis [Ashek 2007]
- 2-[[3-(pyridin-4-yloxy)benzoyl]amino]benzoic acid; Enterococcus faecalis [Ashek 2007]
- 2-[[3-phenoxy-4-(1H-pyrazol-4-yl)benzoyl]amino]benzoic acid; Enterococcus faecalis [Ashek 2007]
- 2-amino-5-(3-chlorophenyl)thiazole-4-carboxylic acid (MIC value is 0.125 mM); Mycobacterium tuberculosis [Al-Balas 2009]
- 2-amino-5-methylthiazole-4-carboxylic acid (MIC value is 0.00035 mM); Mycobacterium tuberculosis [Al-Balas 2009]
- 2-amino-6-(naphthalen-2-ylsulfonyl)quinazolin-4-ol; Plasmodium falciparum [Lee 2009c]
- 2-chloro-4-sulfanylphenol; Plasmodium falciparum [Lee 2009c]
- 2-fluoro-6-(3-phenoxybenzoylamino)benzoic acid (IC50 is 0.006 mM); Enterococcus faecalis [Nie 2005]
- 2-fluoro-6-[(3-phenoxybenzoyl)amino]benzoic acid; Enterococcus faecalis [Ashek 2007]
- 2-hydroxy-4-[(phenylsulfonyl)amino]benzoic acid; Plasmodium falciparum [Lee 2009c]
- 2-hydroxy-6-(3-phenoxybenzoylamino)benzoic acid (IC50 is 0.00041 mM); Enterococcus faecalis [Nie 2005]
- 2-hydroxy-6-[(2-phenoxybiphenyl-4-carbonyl)amino]benzoic acid (IC50 is 0.000004 mM); Enterococcus faecalis [Nie 2005]
- 2-hydroxy-6-[(3-phenoxybenzoyl)amino]benzoic acid; Enterococcus faecalis [Ashek 2007]
- 2-hydroxy-6-[[(2-phenoxybiphenyl-4-yl)carbonyl]amino]benzoic acid; Enterococcus faecalis, Enterococcus faecium, Escherichia coli, Haemophilus influenzae, Neisseria meningitidis, Staphylococcus aureus, Streptococcus pneumoniae, Streptococcus pyogenes [Ashek 2007, Castillo 2008]
- 2-phenyl-N-(4-phenyl-1,3-thiazol-2-yl)acetamide; Escherichia coli [Cheng 2013]

References:
[Nie 2005] Nie, Z.; Perretta, C.; Lu, J.; Su, Y.; Margosiak, S.; Gajiwala, K.S.; Cortez, J.; Nikulin, V.; Yager, K.M.; Appelt, K.; Chu, S. Structure-based design, synthesis, and study of potent inhibitors of beta-ketoacyl-acyl carrier protein synthase III as potential antimicrobial agents (2005), J. Med. Chem., 48, 1596-1609.
[Ashek 2007] Ashek, A.; San Juan, A.A.; Cho, S.J. HQSAR study of beta-ketoacyl-acyl carrier protein synthase III (FabH) inhibitors (2007), J. Enzyme Inhib. Med. Chem., 22, 7-14.
[Castillo 2008] Castillo, Y.P.; Perez, M.A. Bacterial beta-ketoacyl-acyl carrier protein synthase III (FabH): an attractive target for the design of new broad-spectrum antimicrobial agents (2008), Mini Rev. Med. Chem., 8, 36-45.
[BRENDA reference 702601] BRENDA reference 702601 
[Singh 2008] Singh, S.; Soni, L.; Gupta, M.; Prabhakar, Y.; Kaskhedikar, S. QSAR studies on benzoylaminobenzoic acid derivatives as inhibitors of beta-ketoacyl-acyl carrier protein synthase III (2008), Eur. J. Med. Chem., 43, 1071-1080.
[Lee 2009c] Lee, P.J.; Bhonsle, J.B.; Gaona, H.W.; Huddler, D.P.; Heady, T.N.; Kreishman-Deitrick, M.; Bhattacharjee, A.; McCalmont, W.F.; Gerena, L.; Lopez-Sanchez, M.; Roncal, N.E.; Hudson, T.H.; Johnson, J.D.; Prigge, S.T.; Waters, N.C. Targeting the fatty acid biosynthesis enzyme, beta-ketoacyl-acyl carrier protein synthase III (PfKASIII), in the identification of novel antimalarial agents (2009), J. Med. Chem., 52, 952-963.
[Al-Balas 2009] Al-Balas, Q.; Anthony, N.G.; Al-Jaidi, B.; Alnimr, A.; Abbott, G.; Brown, A.K.; Taylor, R.C.; Besra, G.S.; McHugh, T.D.; Gillespie, S.H.; Johnston, B.F.; Mackay, S.P.; Coxon, G.D. Identification of 2-aminothiazole-4-carboxylate derivatives active against Mycobacterium tuberculosis H37Rv and the beta-ketoacyl-ACP synthase mtFabH (2009), PLoS ONE, 4, e5617.
[Wen 2009] Wen, L.; Chmielowski, J.N.; Bohn, K.C.; Huang, J.K.; Timsina, Y.N.; Kodali, P.; Pathak, A.K. Functional expression of Francisella tularensis FabH and FabI, potential antibacterial targets (2009), Protein Expr. Purif., 65, 83-91.
[Lv 2010] Lv, P.C.; Sun, J.; Luo, Y.; Yang, Y.; Zhu, H.L. Design, synthesis, and structure-activity relationships of pyrazole derivatives as potential FabH inhibitors (2010), Bioorg. Med. Chem. Lett., 20, 4657-4660.
[Yang 2012] Yang, Y.S.; Zhang, F.; Gao, C.; Zhang, Y.B.; Wang, X.L.; Tang, J.F.; Sun, J.; Gong, H.B.; Zhu, H.L. Discovery and modification of sulfur-containing heterocyclic pyrazoline derivatives as potential novel class of beta-ketoacyl-acyl carrier protein synthase III (FabH) inhibitors (2012), Bioorg. Med. Chem. Lett., 22, 4619-4624.
[Li 2011a] Li, Z.L.; Li, Q.S.; Zhang, H.J.; Hu, Y.; Zhu, D.D.; Zhu, H.L. Design, synthesis and biological evaluation of urea derivatives from o-hydroxybenzylamines and phenylisocyanate as potential FabH inhibitors (2011), Bioorg. Med. Chem., 19, 4413-4420.
[Li 2011b] Li, H.Q.; Luo, Y.; Zhu, H.L. Discovery of vinylogous carbamates as a novel class of beta-ketoacyl-acyl carrier protein synthase III (FabH) inhibitors (2011), Bioorg. Med. Chem., 19, 4454-4459.
[Li 2012] Li, Y.; Luo, Y.; Hu, Y.; Zhu, D.D.; Zhang, S.; Liu, Z.J.; Gong, H.B.; Zhu, H.L. Design, synthesis and antimicrobial activities of nitroimidazole derivatives containing 1,3,4-oxadiazole scaffold as FabH inhibitors (2012), Bioorg. Med. Chem., 20, 4316-4322.
[Cheng 2013] Cheng, K.; Xue, J.Y.; Zhu, H.L. Design, synthesis and antibacterial activity studies of thiazole derivatives as potent ecKAS III inhibitors (2013), Bioorg. Med. Chem. Lett., 23, 4235-4238.
[Song 2014] Song, X.; Yang, Y.; Zhao, J.; Chen, Y. Synthesis and antibacterial activity of cinnamaldehyde acylhydrazone with a 1,4-benzodioxan fragment as a novel class of potent beta-ketoacyl-acyl carrier protein synthase III (FabH) inhibitor (2014), Chem. Pharm. Bull., 62, 1110-1118.
[Wang 2013] Wang, Y.; Ma, S. Recent advances in inhibitors of bacterial fatty acid synthesis type II (FASII) system enzymes as potential antibacterial agents (2013), ChemMedChem, 8, 1589-1608.
[Mittal 2015] Mittal, A.; Johnson, M.E. Conformational diversity of bacterial FabH: implications for molecular recognition specificity (2015), J. Mol. Graph. Model., 55, 115-122.
[Zhou 2017] Zhou, Y.; Yang, Y.S.; Song, X.D.; Lu, L.; Zhu, H.L. Study of Schiff-base-derived with dioxygenated rings and nitrogen heterocycle as potential beta-ketoacyl-acyl carrier protein synthase III (FabH) inhibitors (2017), Chem. Pharm. Bull., 65, 178-185 .
[Patil 2016] Patil, K.; Wakkar, L.; Undare, S.; Kolekar, G.; Deshmukh, M.; Choudhari, P.; Anbhule, P. Selective synthesis of 10,11-dihydrochromeno[4,3-b]chromene-6,8(7H,9H)-dione using copper oxide nanoparticles for potential inhibitors of beta-ketoacyl-[acyl-carrier-protein] synthase III of Mycobacterium tuberculosis (2016), Indian J. Chem., 55B, 1151-1159 .
[Alhamadsheh 2008] Alhamadsheh, M.; Waters, N.; Sachdeva, S.; Lee, P.; Reynolds, K. Synthesis and biological evaluation of novel sulfonyl-naphthalene-1,4-diols as FabH inhibitors (2008), Bioorg. Med. Chem. Lett., 18, 6402-6405 .